adenosylcobinamide-GDP biosynthesis from cobyrinate a,c-diamide

8 reactions in ModelSEED biochemistry, ordered through shared intermediates.

1. cob(II)yrinic acid-a,c-diamide:FMN oxidoreductase (rxn11650): FMNH2 + 2 Cob(II)yrinate diamide => FMN + 3 H+ + 2 Cob(I)yrinate diamide. EC 1.16.8.1; dG'0 -20.2 +/- 2.1 kcal/mol (dGPredictor)
2. ATP:cob(I)yrinic acid-a,c-diamide Cobeta-adenosyltransferase (rxn03535): ATP + 2 H+ + Cob(I)yrinate diamide <=> Triphosphate + Adenosyl cobyrinate diamide. EC 2.5.1.17
3. R05225 (rxn03540): 4 H2O + 4 ATP + 4 L-Glutamine + Adenosyl cobyrinate diamide => 4 ADP + 4 Phosphate + 4 L-Glutamate + 6 H+ + Adenosylcobyric acid. EC 6.3.5.10
4. adenosylcobyric acid:(R)-1-aminopropan-2-yl phosphate ligase (rxn04384): ATP + (R)-1-Aminopropan-2-yl phosphate + Adenosylcobyric acid <=> ADP + Phosphate + H+ + Adenosyl cobinamide phosphate. EC 6.3.1.10
5. R05222 (rxn03537): GTP + H+ + Adenosyl cobinamide phosphate <=> PPi + Adenosylcobinamide-GDP. EC 2.7.7.62
6. unnamed reaction (rxn43649): Reduced-Flavoproteins + 2 cob(II)yrinate a,c-diamide-[corrinoid adenosyltranferase] <=> 3 H+ + Oxidized-Flavoproteins + 2 cob(I)yrinate a,c-diamide-[corrinoid adenosyltranferase]
7. unnamed reaction (rxn45451): 2 ATP + 6 H+ + 2 cob(I)yrinate a,c-diamide-[corrinoid adenosyltranferase] <=> 2 Triphosphate + 2 Adenosyl cobyrinate diamide + 2 RH
8. unnamed reaction (rxn45538): Cob(II)yrinate diamide + RH <=> cob(II)yrinate a,c-diamide-[corrinoid adenosyltranferase]

Classes: Adenosylcobalamin de novo Biosynthesis; Adenosylcobamide Biosynthesis; Cobamide de novo Biosynthesis; Cobamide Biosynthesis; Vitamin Biosynthesis; Cofactor, Prosthetic Group, Electron Carrier, and Vitamin Biosynthesis

Contained in: adenosylcobalamin biosynthesis II (aerobic); adenosylcobalamin biosynthesis I (anaerobic)